Sketch of the flavonoid biosynthesis pathway
Flavonols Accumulate Asymmetrically and Affect Auxin Transport in Arabidopsis. Benjamin M. Kuhn, et al. Plant Physiol. 2011 Jun;156(2):585-595. PMC3177260, F1

Sketch of the flavonoid biosynthesis pathway. Bold arrows indicate the different steps leading to flavonoid formation. Names of mutants affected in the biosynthetic process are written in lowercase. CHS, Chalcone synthase; CHI, chalcone isomerase; F3H, flavonol 3-hydroxylase; F3′H, flavonol 3′-hydroxylase; DFR, dihydroflavonol-4-reductase; LDOX, leucoanthocyanidin dioxygenase. Adopted from .

Possible Homo sapiens genes, matched automatically to the figure's text: FIS1, LYST
